CABP1
Organism: Homo sapiens

Complexes listed under this subunit:
- CABP1 x6 [PDB; PDB:3ox6, PDB:3ox5]